MNXR186969: reaction in the MetaNetX namespace

Reaction: 2'-palmitoyl/stearoyl-2-O-sulfo-alpha,alpha-trehalose + hydroxy-phthioceranyl-PKS2 = ACP + CPD-18714
Not balanced or not checked.
Compounds:
- 2'-palmitoyl/stearoyl-2-O-sulfo-alpha,alpha-trehalose (MNXM164076; metacycM:CPD-18715), C27H48O15S*, charge -1, SMILES [*]CCCCCCCCCCCCCCC(=O)O[C@H]1[C@@H](O[C@H]2O[C@H](CO)[C@@H](O)[C@H](O)[C@H]2OS(=O)(=O)[O-])O[C@H](CO)[C@@H](O)[C@@H]1O
- hydroxy-phthioceranyl-PKS2 (MNXM744316; seedM:cpd36908), C40H72N3O9PS*6, charge 0, SMILES [*]CC[C@@H]([*])[C@H]([*])[C@@H]([*])[C@H](C)C[C@H](C)C[C@H](C)C[C@H](C)C[C@H](C)C[C@H](C)C[C@H](C)C(=O)SCCNC(=O)CCNC(=O)[C@H](O)C(C)(C)COP(=O)([O-])OC[C@H]([NH2+][*])C([*])=O
- ACP (MNXM740696; seedM:cpd11493)
- CPD-18714 (MNXM744191; seedM:cpd36232), C53H94O16S*5, charge -1, SMILES [*]CCCCCCCCCCCCCCC(=O)O[C@H]1[C@@H](O[C@H]2O[C@H](CO)[C@@H](O)[C@H](O)[C@H]2OS(=O)(=O)[O-])O[C@H](CO)[C@@H](O)[C@@H]1OC(=O)[C@@H](C)C[C@@H](C)C[C@@H](C)C[C@@H](C)C[C@@H](C)C[C@@H](C)C[C@@H](C)[C@H]([*])[C@@H]([*])[C@H]([*])CC[*]

The same reaction in each source database:
- ModelSEED rxn46605: hydroxy-phthioceranyl-PKS2 + CPD-18715 = ACP + CPD-18714
